interleukin
Organism: Homo sapiens
Source: Baccin2019, functional category of intercellular communication
Parent category: ligand

Members (31):
IL10, IL11, IL12A, IL12B, IL13, IL15, IL16, IL17A, IL17B, IL17F, IL18, IL19, IL1A, IL1B, IL1F10, IL1RN, IL2, IL20, IL21, IL22, IL23A, IL25, IL27, IL31, IL33, IL34, IL4, IL5, IL6, IL7, IL9